Left side:
- glycodeoxycholate (inside): CHEBI:82982; formula C26H42NO5, charge -1; SMILES C[C@H](CCC(=O)NCC(=O)[O-])[C@H]1CC[C@H]2[C@@H]3CC[C@@H]4C[C@H](O)CC[C@]4(C)[C@H]3C[C@H](O)[C@]12C
- glutathione [glutathionate(1−)] (inside): CHEBI:57925; formula C10H16N3O6S, charge -1; SMILES [NH3+][C@@H](CCC(=O)N[C@@H](CS)C(=O)NCC(=O)[O-])C(=O)[O-]
- ATP [ATP(4−)]: CHEBI:30616; formula C10H12N5O13P3, charge -4; SMILES Nc1ncnc2c1ncn2[C@@H]1O[C@H](COP(=O)([O-])OP(=O)([O-])OP(=O)([O-])[O-])[C@@H](O)[C@H]1O
- H2O [water]: CHEBI:15377; formula H2O, charge 0; SMILES O
Right side:
- glycodeoxycholate (outside): CHEBI:82982; formula C26H42NO5, charge -1; SMILES C[C@H](CCC(=O)NCC(=O)[O-])[C@H]1CC[C@H]2[C@@H]3CC[C@@H]4C[C@H](O)CC[C@]4(C)[C@H]3C[C@H](O)[C@]12C
- glutathione [glutathionate(1−)] (outside): CHEBI:57925; formula C10H16N3O6S, charge -1; SMILES [NH3+][C@@H](CCC(=O)N[C@@H](CS)C(=O)NCC(=O)[O-])C(=O)[O-]
- ADP [ADP(3−)]: CHEBI:456216; formula C10H12N5O10P2, charge -3; SMILES Nc1ncnc2c1ncn2[C@@H]1O[C@H](COP(=O)([O-])OP(=O)([O-])[O-])[C@@H](O)[C@H]1O
- phosphate [hydrogenphosphate]: CHEBI:43474; formula HO4P, charge -2; SMILES O=P([O-])([O-])O
- H(+) [hydron]: CHEBI:15378; formula H, charge 1; SMILES [H+]
Reaction SMILES (left to right): [H][C@]12CC[C@]3([H])[C@]([H])(C[C@H](O)[C@@]4(C)[C@@]3([H])CC[C@]4([H])[C@H](C)CCC(=O)NCC(=O)[O-])[C@@]1(C)CC[C@@H](O)C2.[NH3+][C@@H](CCC(=O)N[C@@H](CS)C(=O)NCC(=O)[O-])C(=O)[O-].NC1=NC=NC2=C1N=CN2[C@@H]1O[C@H](COP(=O)([O-])OP(=O)([O-])OP(=O)([O-])[O-])[C@@H](O)[C@H]1O.[H]O[H]>>[H][C@]12CC[C@]3([H])[C@]([H])(C[C@H](O)[C@@]4(C)[C@@]3([H])CC[C@]4([H])[C@H](C)CCC(=O)NCC(=O)[O-])[C@@]1(C)CC[C@@H](O)C2.[NH3+][C@@H](CCC(=O)N[C@@H](CS)C(=O)NCC(=O)[O-])C(=O)[O-].NC1=NC=NC2=C1N=CN2[C@@H]1O[C@H](COP(=O)([O-])OP(=O)([O-])[O-])[C@@H](O)[C@H]1O.O=P([O-])([O-])O.[H+]
Status: approved, transport across a membrane, chemically balanced.

Enzymes curated in Swiss-Prot (4 proteins, 4 organisms):
- Homo sapiens (Human): ABCC4, ATP-binding cassette sub-family C member 4 (O15439; physiological direction left-to-right; experimental; PMID:16282361)
- Bos taurus (Bovine): ABCC4, ATP-binding cassette sub-family C member 4 (A0AAA9T569; by similarity)
- Mus musculus (Mouse): Abcc4, ATP-binding cassette sub-family C member 4 (E9Q236; physiological direction left-to-right; by similarity)
- Rattus norvegicus (Rat): Abcc4, ATP-binding cassette subfamily C member 4 (F1M3J4; physiological direction left-to-right; by similarity)

Literature: PMID:16282361

These participants make up RHEA:66380: glycodeoxycholate(in) + glutathione(in) + ATP + H2O = glycodeoxycholate(out) + glutathione(out) + ADP + phosphate + H(+)
